Reaction: Trans cis cis octadeca 2 9 12 trienoyl CoA (MNXM1093301) + FADH2 (MNXM1105762) = FAD (MNXM1364149) + (9Z,12Z)-octadecadienoyl-CoA (MNXM735506)
Not balanced or not checked.

The same reaction in each source database:
- BiGG: Flavin adenine dinucleotide reduced + Trans cis cis octadeca 2 9 12 trienoyl CoA = Flavin adenine dinucleotide oxidized + Linoleic coenzyme A

Names: Acyl CoA dehydrogenase linoleic coenzyme A

Source identifiers: BiGG ACOAD31f
MetaNetX MNXR154251
